# NOS1 (nitric oxide synthase 1)

Organism: Homo sapiens
Source: PhosphoSitePlus regulatory sites

Modified sites with a known effect (1):
- Y609 phosphorylation: DYCDNSRyNILEEVA | domain NO_synthase | function: molecular association, regulation; enzymatic activity, inhibited | protein binding: Src (induced) | note: prevents homodimerization | PMID 16690617

Protein type: Amino Acid Metabolism - arginine and proline; EC 1.14.13.39; Oxidoreductase
UniProt: P29475
